Equation: GDP-4-dehydro-alpha-D-rhamnose + L-glutamate = GDP-4-dehydro-3,6-dideoxy-alpha-D-mannose + 2-oxoglutarate + NH4(+)
Left side:
- GDP-4-dehydro-alpha-D-rhamnose [GDP-4-dehydro-6-deoxy-α-D-mannose(2−)]: CHEBI:57964; formula C16H21N5O15P2, charge -2; SMILES C[C@H]1O[C@H](OP(=O)([O-])OP(=O)([O-])OC[C@H]2O[C@@H](n3cnc4c(=O)[nH]c(N)nc43)[C@H](O)[C@@H]2O)[C@@H](O)[C@@H](O)C1=O
- L-glutamate [L-glutamate(1−)]: CHEBI:29985; formula C5H8NO4, charge -1; SMILES [NH3+][C@@H](CCC(=O)[O-])C(=O)[O-]
Right side:
- GDP-4-dehydro-3,6-dideoxy-alpha-D-mannose [GDP-4-dehydro-3,6-dideoxy-α-D-mannose(2−)]: CHEBI:73931; formula C16H21N5O14P2, charge -2; SMILES C[C@H]1O[C@H](OP(=O)([O-])OP(=O)([O-])OC[C@H]2O[C@@H](n3cnc4c(=O)[nH]c(N)nc43)[C@H](O)[C@@H]2O)[C@@H](O)CC1=O
- 2-oxoglutarate [2-oxoglutarate(2−)]: CHEBI:16810; formula C5H4O5, charge -2; SMILES O=C([O-])CCC(=O)C(=O)[O-]
- NH4(+) [ammonium]: CHEBI:28938; formula H4N, charge 1; SMILES [NH4+]
Reaction SMILES (left to right): C[C@H]1O[C@H](OP(=O)([O-])OP(=O)([O-])OC[C@H]2O[C@@H](N3C=NC4=C3N=C(N)NC4=O)[C@H](O)[C@@H]2O)[C@@H](O)[C@@H](O)C1=O.[NH3+][C@@H](CCC(=O)[O-])C(=O)[O-]>>C[C@H]1O[C@H](OP(=O)([O-])OP(=O)([O-])OC[C@H]2O[C@@H](N3/C=N\C4=C3N=C(N)NC4=O)[C@H](O)[C@@H]2O)[C@@H](O)CC1=O.O=C([O-])CCC(=O)C(=O)[O-].[H][N+]([H])([H])[H]
Status: approved, chemically balanced.

Enzymes curated in Swiss-Prot (2 proteins, 2 organisms):
- Escherichia coli O55:H7 (strain CB9615 / EPEC): colD (D3QY10; experimental; PMID:17997582, PMID:18045869)
- Yersinia pseudotuberculosis: colD (G4WJD4; experimental; PMID:15610039)

Literature: PMID:15610039, PMID:17997582

Enzyme classification: EC 4.2.1.168, GDP-4-dehydro-6-deoxy-alpha-D-mannose 3-dehydratase
Cross-references: MetaCyc RXN-17514; KEGG R11409
Comment: Multi-step reaction = RHEA:49492 + RHEA:49496 + RHEA:49500
Rhea entry RHEA:49488.
